Organism: Psychrobacter sp. (strain PRwf-1)

Sub-pathway: dimethylallyl diphosphate from (2E)-4-hydroxy-3-methylbutenyl diphosphate
Step 1 of 1: 4-hydroxy-3-methylbut-2-enyl diphosphate reductase, gene ispH (PsycPRwf_0578), UniProt A5WCZ2, EC 1.17.7.4
  isopentenyl diphosphate + 2 oxidized [2Fe-2S]-[ferredoxin] + H2O = (2E)-4-hydroxy-3-methylbut-2-enyl diphosphate + 2 reduced [2Fe-2S]-[ferredoxin] + 2 H(+) [RHEA:24488]
  dimethylallyl diphosphate + 2 oxidized [2Fe-2S]-[ferredoxin] + H2O = (2E)-4-hydroxy-3-methylbut-2-enyl diphosphate + 2 reduced [2Fe-2S]-[ferredoxin] + 2 H(+) [RHEA:24825]
  Cofactors: [4Fe-4S] cluster
  Evidence for the pathway: by sequence model

Pathway: dimethylallyl diphosphate biosynthesis (isoprenoid biosynthesis) in Psychrobacter sp. (strain PRwf-1).
